Curated chemical-gene interactions, Comparative Toxicogenomics Database
Organism: Homo sapiens

Interactions in context:
- MGMT protein results in decreased susceptibility to the compound (PMID 10022554, 10355819)
- MGMT results in decreased susceptibility to the compound (PMID 9918549)

Effects on cell and tissue processes:
- [the compound co-treated with O(6)-benzylguanine] results in decreased cell cycle, in Brain, Cell Line, Tumor (PMID 9918549)
- the compound results in decreased cell cycle, in Neuroglia, Cell Line, Tumor (PMID 9918549)

Compound: mitozolomide (MeSH C040369)
